UPR signaling pathways in mammalian cells
Synaptic Dysfunction in Prion Diseases: A Trafficking Problem?. Assunta Senatore, et al. Int J Cell Biol. 2013;2013:543803. PMC3863542, F1

UPR signaling pathways in mammalian cells. The UPR is mediated by three ER-resident transmembrane proteins that sense ER stress through Grp78/BiP binding/release to their luminal domains and/or through direct interaction with unfolded proteins. The kinase PERK (double-stranded RNA-activated protein kinase-like ER kinase) is activated by dimerization and phosphorylation. Once activated, it phosphorylates eIF2α (eukaryotic translation initiation factor 2). This inhibits protein translation, reducing the overload of misfolded proteins. This pathway also selectively enhances translation of ATF4 (activating transcription factor 4) that induces the expression of CHOP. In ER-stressed cells, IRE1α (inositol-requiring transmembrane kinase and endonuclease) multimerizes and autophosphorylates, setting in motion its RNAse activity. Activated IRE1α initiates the unconventional splicing of the mRNA encoding the transcriptional factor XBP1 (X-box-binding protein 1) to produce sXBP1, a more stable form of XBP1 with a potent transactivator domain that enhances transcription of genes involved in protein folding, secretion, and ER-associated degradation. Another ER stress sensor is ATF6 (activating transcription factor 6). This is a type II ER transmembrane protein whose cytosolic domain contains a bZIP transcriptional factor. ATF6 is transported to the Golgi where it is processed within the transmembrane domain to release the cytosolic domain, which translocates to the nucleus and induces expression of the ER chaperone Grp78/BiP and XBP1. GADD34, a protein phosphatase upregulated by the PERK pathway, dephosphorylates eIF2α to restore global protein synthesis. ERSEs: ER stress responsive elements.

Candidate Homo sapiens genes, from OCR of the figure and alias matching: ATF6, XBP1, EIF2A, ATF4
